Perphenazine
organism not stated, Comparative Toxicogenomics Database, MeSH D010546

Interactions in context:
- Perphenazine binds to and results in decreased activity of DRD1 protein (PMID 1365866)
- Perphenazine binds to and results in decreased activity of DRD2 protein (PMID 1365866)
- Perphenazine inhibits the reaction [GNRH1 protein results in increased expression of LHB protein] (PMID 6770916)
